Gene cluster studied by experiment.
Organism: Streptococcus agalactiae NEM316
Genome: NC_004368.1, 1951803-1958763
Loci: GBS_RS09825-GBS_RS09855
Evidence: enzyme activity assay, RT-PCR
PMID: 25605731+19416976

Genes in order:

GBS_RS09825, 1-1905 (-): CAZyme, PL12_1
GBS_RS09830, 1985-2800 (-): transporter, TC 4.A.6.1.14
GBS_RS09835, 2787-3653 (-): transporter, TC 4.A.6.1.14
GBS_RS09840, 3689-4183 (-): transporter, TC 4.A.6.1.14
GBS_RS09845, 4238-5434 (-): CAZyme, GH88
GBS_RS09850, 5437-5871 (-): transporter, TC 4.A.6.1.14
GBS_RS09855 (dhuD), 6149-6961 (+): monomeric 2-dehydro-3-deoxy-D-gluconate 5-dehydrogenase DhuD

Together, these records describe host glycan degradation locus of Streptococcus agalactiae NEM316 (PUL0207).